sulfoquinovose degradation (BRENDA pathway; reactions matched in BKMS-react)

- sulfoquinovose isomerase (EC 5.3.1.31) [Escherichia coli K-12 yihS]: beta-sulfoquinovose = 6-deoxy-6-sulfo-D-fructose
   note: natural substrates
   ids: MetaCyc RXN-15296; BRENDA BR51061,BS429403
- sulfolactaldehyde 3-reductase (EC 1.1.1.373) [Escherichia coli K-12 yihU]: 2,3-dihydroxypropane-1-sulfonate + NAD+ = 2-hydroxy-3-oxopropane-1-sulfonate + NADH + H+
   note: natural substrates
   ids: BRENDA BR51022
- sulfofructose kinase (EC 2.7.1.184) [Escherichia coli K-12 yihV]: ATP + 6-deoxy-6-sulfo-D-fructose = ADP + 6-deoxy-6-sulfo-D-fructose 1-phosphate
   note: natural substrates
   ids: MetaCyc RXN-15297; BRENDA BR51047
- sulfofructosephosphate aldolase (EC 4.1.2.57) [Escherichia coli K-12 yihT]: 6-deoxy-6-sulfo-D-fructose 1-phosphate = glycerone phosphate + 2-hydroxy-3-oxopropane-1-sulfonate
   note: natural substrates
   ids: BRENDA BR51055
Gene names in square brackets are Swiss-Prot proteins with that EC number.